beta-D-Man-(1->2)-alpha-D-Man-(1->2)-alpha-D-Man-(1->3)-alpha-D-Man-(1->3)-alpha-D-Man-(1->3)-alpha-D-Man-(1->3)-alphaGlcNAc-PP-Und (cpd47196) in ModelSEED biochemistry

formula C99H163NO42P2, charge -2, mass 2101.306; SMILES CC(=O)N[C@H]1[C@@H](OP(=O)([O-])OP(=O)([O-])OC/C=C(/C)CC/C=C(/C)CC/C=C(/C)CC/C=C(/C)CC/C=C(/C)CC/C=C(/C)CC/C=C(/C)CC/C=C(/C)CC/C=C(\C)CC/C=C(\C)CCC=C(C)C)O[C@H](CO)[C@@H](O)[C@@H]1O[C@H]1O[C@H](CO)[C@@H](O)[C@H](O[C@H]2O[C@H](CO)[C@@H](O)[C@H](O[C@H]3O[C@H](CO)[C@@H](O)[C@H](O[C@H]4O[C@H](CO)[C@@H](O)[C@H](O)[C@@H]4O[C@H]4O[C@H](CO)[C@@H](O)[C@H](O)[C@@H]4O[C@@H]4O[C@H](CO)[C@@H](O)[C@H](O)[C@@H]4O)[C@@H]3O)[C@@H]2O)[C@@H]1O; InChIKey XRBPQCLUQHAZJF-DHTCTJLNSA-L

Synonyms: beta-D-mannosyl-(1->2)-alpha-D-mannosyl-(1->2)-alpha-D-mannosyl-(1->3)-alpha-D-mannosyl-(1->3)-alpha-D-mannosyl-(1->3)-alpha-D-mannosyl-(1->3)-N-acetyl-alpha-D-glucosaminyl-diphospho-ditrans,octacis-undecaprenol

MetaCyc CPD-24084

Formed in:
- 3 GDP-mannose + Man3-GlcNAc-PP-undecaprenol <=> 3 GDP + 3 H+ + beta-D-Man-(1->2)-alpha-D-Man-(1->2)-alpha-D-Man-(1->3)-alpha-D-Man-(1->3)-alpha-D-Man-(1->3)-alpha-D-Man-(1->3)-alphaGlcNAc-PP-Und (rxn59296)
Consumed in:
- 3 GDP-mannose + beta-D-Man-(1->2)-alpha-D-Man-(1->2)-alpha-D-Man-(1->3)-alpha-D-Man-(1->3)-alpha-D-Man-(1->3)-alpha-D-Man-(1->3)-alphaGlcNAc-PP-Und <=> 3 GDP + 3 H+ + [beta-D-Man-(1->2)-alpha-D-Man-(1->2)-alpha-D-Man-(1->3)]n-alpha-D-Man-(1->3)-alpha-D-Man-(1->3)-alpha-D-Man-(1->3)-alphaGlcNAc-PP-Und (rxn60172)